Panobinostat (part 3 of 11)
Homo sapiens, Comparative Toxicogenomics Database, MeSH D000077767

- [NOG protein co-treated with Panobinostat co-treated with dorsomorphin co-treated with 4-(5-benzo(1,3)dioxol-5-yl-4-pyridin-2-yl-1H-imidazol-2-yl)benzamide] results in increased expression of CRABP1 mRNA (PMID 27188386)
- [NOG protein co-treated with Panobinostat co-treated with dorsomorphin co-treated with 4-(5-benzo(1,3)dioxol-5-yl-4-pyridin-2-yl-1H-imidazol-2-yl)benzamide] results in increased expression of CRABP2 mRNA (PMID 27188386)
- [NOG protein co-treated with Panobinostat co-treated with dorsomorphin co-treated with 4-(5-benzo(1,3)dioxol-5-yl-4-pyridin-2-yl-1H-imidazol-2-yl)benzamide] results in increased expression of CRIP1 mRNA (PMID 27188386)
- [NOG protein co-treated with Panobinostat co-treated with dorsomorphin co-treated with 4-(5-benzo(1,3)dioxol-5-yl-4-pyridin-2-yl-1H-imidazol-2-yl)benzamide] results in increased expression of CRISPLD1 mRNA (PMID 27188386)
- [NOG protein co-treated with Panobinostat co-treated with dorsomorphin co-treated with 4-(5-benzo(1,3)dioxol-5-yl-4-pyridin-2-yl-1H-imidazol-2-yl)benzamide] results in decreased expression of CRYBA1 mRNA (PMID 27188386)
- [NOG protein co-treated with Panobinostat co-treated with dorsomorphin co-treated with 4-(5-benzo(1,3)dioxol-5-yl-4-pyridin-2-yl-1H-imidazol-2-yl)benzamide] results in decreased expression of CRYBA4 mRNA (PMID 27188386)
- [NOG protein co-treated with Panobinostat co-treated with dorsomorphin co-treated with 4-(5-benzo(1,3)dioxol-5-yl-4-pyridin-2-yl-1H-imidazol-2-yl)benzamide] results in increased expression of CRYBG1 mRNA (PMID 27188386)
- [NOG protein co-treated with Panobinostat co-treated with dorsomorphin co-treated with 4-(5-benzo(1,3)dioxol-5-yl-4-pyridin-2-yl-1H-imidazol-2-yl)benzamide] results in increased expression of CSF2RA mRNA (PMID 27188386)
- [NOG protein co-treated with Panobinostat co-treated with dorsomorphin co-treated with 4-(5-benzo(1,3)dioxol-5-yl-4-pyridin-2-yl-1H-imidazol-2-yl)benzamide] results in decreased expression of CSPG5 mRNA (PMID 27188386)
- [NOG protein co-treated with Panobinostat co-treated with dorsomorphin co-treated with 4-(5-benzo(1,3)dioxol-5-yl-4-pyridin-2-yl-1H-imidazol-2-yl)benzamide] results in decreased expression of CSRNP3 mRNA (PMID 27188386)
- [NOG protein co-treated with Panobinostat co-treated with dorsomorphin co-treated with 4-(5-benzo(1,3)dioxol-5-yl-4-pyridin-2-yl-1H-imidazol-2-yl)benzamide] results in increased expression of CTHRC1 mRNA (PMID 27188386)
- [NOG protein co-treated with Panobinostat co-treated with dorsomorphin co-treated with 4-(5-benzo(1,3)dioxol-5-yl-4-pyridin-2-yl-1H-imidazol-2-yl)benzamide] results in decreased expression of CTNND2 mRNA (PMID 27188386)
- [NOG protein co-treated with Panobinostat co-treated with dorsomorphin co-treated with 4-(5-benzo(1,3)dioxol-5-yl-4-pyridin-2-yl-1H-imidazol-2-yl)benzamide] results in increased expression of CTSV mRNA (PMID 27188386)
- [NOG protein co-treated with Panobinostat co-treated with dorsomorphin co-treated with 4-(5-benzo(1,3)dioxol-5-yl-4-pyridin-2-yl-1H-imidazol-2-yl)benzamide] results in decreased expression of CUL3 mRNA (PMID 27188386)
- [NOG protein co-treated with Panobinostat co-treated with dorsomorphin co-treated with 4-(5-benzo(1,3)dioxol-5-yl-4-pyridin-2-yl-1H-imidazol-2-yl)benzamide] results in increased expression of CX3CL1 mRNA (PMID 27188386)
- [NOG protein co-treated with Panobinostat co-treated with dorsomorphin co-treated with 4-(5-benzo(1,3)dioxol-5-yl-4-pyridin-2-yl-1H-imidazol-2-yl)benzamide] results in increased expression of CXCL12 mRNA (PMID 27188386)
- [NOG protein co-treated with Panobinostat co-treated with dorsomorphin co-treated with 4-(5-benzo(1,3)dioxol-5-yl-4-pyridin-2-yl-1H-imidazol-2-yl)benzamide] results in increased expression of CXCL14 mRNA (PMID 27188386)
- [NOG protein co-treated with Panobinostat co-treated with dorsomorphin co-treated with 4-(5-benzo(1,3)dioxol-5-yl-4-pyridin-2-yl-1H-imidazol-2-yl)benzamide] results in increased expression of CXCL5 mRNA (PMID 27188386)
- [Cisplatin co-treated with Panobinostat] affects the expression of CXCR4 mRNA (PMID 21791302)
- [NOG protein co-treated with Panobinostat co-treated with dorsomorphin co-treated with 4-(5-benzo(1,3)dioxol-5-yl-4-pyridin-2-yl-1H-imidazol-2-yl)benzamide] results in increased expression of CXXC5 mRNA (PMID 27188386)
- [NOG protein co-treated with Panobinostat co-treated with dorsomorphin co-treated with 4-(5-benzo(1,3)dioxol-5-yl-4-pyridin-2-yl-1H-imidazol-2-yl)benzamide] results in increased expression of CYP1A1 mRNA (PMID 27188386)
- [NOG protein co-treated with Panobinostat co-treated with dorsomorphin co-treated with 4-(5-benzo(1,3)dioxol-5-yl-4-pyridin-2-yl-1H-imidazol-2-yl)benzamide] results in increased expression of CYP1B1 mRNA (PMID 27188386)
- [NOG protein co-treated with Panobinostat co-treated with dorsomorphin co-treated with 4-(5-benzo(1,3)dioxol-5-yl-4-pyridin-2-yl-1H-imidazol-2-yl)benzamide] results in increased expression of CYRIA mRNA (PMID 27188386)
- [NOG protein co-treated with Panobinostat co-treated with dorsomorphin co-treated with 4-(5-benzo(1,3)dioxol-5-yl-4-pyridin-2-yl-1H-imidazol-2-yl)benzamide] results in decreased expression of DAB1 mRNA (PMID 27188386)
- [NOG protein co-treated with Panobinostat co-treated with dorsomorphin co-treated with 4-(5-benzo(1,3)dioxol-5-yl-4-pyridin-2-yl-1H-imidazol-2-yl)benzamide] results in increased expression of DACH2 mRNA (PMID 27188386)
- [NOG protein co-treated with Panobinostat co-treated with dorsomorphin co-treated with 4-(5-benzo(1,3)dioxol-5-yl-4-pyridin-2-yl-1H-imidazol-2-yl)benzamide] results in increased expression of DACT1 mRNA (PMID 27188386)
- [NOG protein co-treated with Panobinostat co-treated with dorsomorphin co-treated with 4-(5-benzo(1,3)dioxol-5-yl-4-pyridin-2-yl-1H-imidazol-2-yl)benzamide] results in decreased expression of DAZL mRNA (PMID 27188386)
- [NOG protein co-treated with Panobinostat co-treated with dorsomorphin co-treated with 4-(5-benzo(1,3)dioxol-5-yl-4-pyridin-2-yl-1H-imidazol-2-yl)benzamide] results in decreased expression of DCAF12L2 mRNA (PMID 27188386)
- [NOG protein co-treated with Panobinostat co-treated with dorsomorphin co-treated with 4-(5-benzo(1,3)dioxol-5-yl-4-pyridin-2-yl-1H-imidazol-2-yl)benzamide] results in increased expression of DCAF4 mRNA (PMID 27188386)
- [NOG protein co-treated with Panobinostat co-treated with dorsomorphin co-treated with 4-(5-benzo(1,3)dioxol-5-yl-4-pyridin-2-yl-1H-imidazol-2-yl)benzamide] results in increased expression of DCC mRNA (PMID 27188386)
- [NOG protein co-treated with Panobinostat co-treated with dorsomorphin co-treated with 4-(5-benzo(1,3)dioxol-5-yl-4-pyridin-2-yl-1H-imidazol-2-yl)benzamide] results in increased expression of DCLK1 mRNA (PMID 27188386)
- [NOG protein co-treated with Panobinostat co-treated with dorsomorphin co-treated with 4-(5-benzo(1,3)dioxol-5-yl-4-pyridin-2-yl-1H-imidazol-2-yl)benzamide] results in decreased expression of DCLK2 mRNA (PMID 27188386)
- [NOG protein co-treated with Panobinostat co-treated with dorsomorphin co-treated with 4-(5-benzo(1,3)dioxol-5-yl-4-pyridin-2-yl-1H-imidazol-2-yl)benzamide] results in decreased expression of DCUN1D4 mRNA (PMID 27188386)
- [NOG protein co-treated with Panobinostat co-treated with dorsomorphin co-treated with 4-(5-benzo(1,3)dioxol-5-yl-4-pyridin-2-yl-1H-imidazol-2-yl)benzamide] results in decreased expression of DENND1A mRNA (PMID 27188386)
- [NOG protein co-treated with Panobinostat co-treated with dorsomorphin co-treated with 4-(5-benzo(1,3)dioxol-5-yl-4-pyridin-2-yl-1H-imidazol-2-yl)benzamide] results in decreased expression of DENND1B mRNA (PMID 27188386)
- [NOG protein co-treated with Panobinostat co-treated with dorsomorphin co-treated with 4-(5-benzo(1,3)dioxol-5-yl-4-pyridin-2-yl-1H-imidazol-2-yl)benzamide] results in decreased expression of DENND2A mRNA (PMID 27188386)
- [NOG protein co-treated with Panobinostat co-treated with dorsomorphin co-treated with 4-(5-benzo(1,3)dioxol-5-yl-4-pyridin-2-yl-1H-imidazol-2-yl)benzamide] results in increased expression of DENND4A mRNA (PMID 27188386)
- [NOG protein co-treated with Panobinostat co-treated with dorsomorphin co-treated with 4-(5-benzo(1,3)dioxol-5-yl-4-pyridin-2-yl-1H-imidazol-2-yl)benzamide] results in increased expression of DEPDC7 mRNA (PMID 27188386)
- [NOG protein co-treated with Panobinostat co-treated with dorsomorphin co-treated with 4-(5-benzo(1,3)dioxol-5-yl-4-pyridin-2-yl-1H-imidazol-2-yl)benzamide] results in increased expression of DEPTOR mRNA (PMID 27188386)
- [NOG protein co-treated with Panobinostat co-treated with dorsomorphin co-treated with 4-(5-benzo(1,3)dioxol-5-yl-4-pyridin-2-yl-1H-imidazol-2-yl)benzamide] results in increased expression of DHRS3 mRNA (PMID 27188386)
- [NOG protein co-treated with Panobinostat co-treated with dorsomorphin co-treated with 4-(5-benzo(1,3)dioxol-5-yl-4-pyridin-2-yl-1H-imidazol-2-yl)benzamide] results in increased expression of DIAPH2 mRNA (PMID 27188386)
- [NOG protein co-treated with Panobinostat co-treated with dorsomorphin co-treated with 4-(5-benzo(1,3)dioxol-5-yl-4-pyridin-2-yl-1H-imidazol-2-yl)benzamide] results in decreased expression of DIPK1C mRNA (PMID 27188386)
- [NOG protein co-treated with Panobinostat co-treated with dorsomorphin co-treated with 4-(5-benzo(1,3)dioxol-5-yl-4-pyridin-2-yl-1H-imidazol-2-yl)benzamide] results in increased expression of DLC1 mRNA (PMID 27188386)
- [NOG protein co-treated with Panobinostat co-treated with dorsomorphin co-treated with 4-(5-benzo(1,3)dioxol-5-yl-4-pyridin-2-yl-1H-imidazol-2-yl)benzamide] results in decreased expression of DLK1 mRNA (PMID 27188386)
- [NOG protein co-treated with Panobinostat co-treated with dorsomorphin co-treated with 4-(5-benzo(1,3)dioxol-5-yl-4-pyridin-2-yl-1H-imidazol-2-yl)benzamide] results in increased expression of DLX3 mRNA (PMID 27188386)
- [NOG protein co-treated with Panobinostat co-treated with dorsomorphin co-treated with 4-(5-benzo(1,3)dioxol-5-yl-4-pyridin-2-yl-1H-imidazol-2-yl)benzamide] results in increased expression of DMRTA2 mRNA (PMID 27188386)
- [NOG protein co-treated with Panobinostat co-treated with dorsomorphin co-treated with 4-(5-benzo(1,3)dioxol-5-yl-4-pyridin-2-yl-1H-imidazol-2-yl)benzamide] results in increased expression of DNER mRNA (PMID 27188386)
- [NOG protein co-treated with Panobinostat co-treated with dorsomorphin co-treated with 4-(5-benzo(1,3)dioxol-5-yl-4-pyridin-2-yl-1H-imidazol-2-yl)benzamide] results in increased expression of DOCK5 mRNA (PMID 27188386)
- [NOG protein co-treated with Panobinostat co-treated with dorsomorphin co-treated with 4-(5-benzo(1,3)dioxol-5-yl-4-pyridin-2-yl-1H-imidazol-2-yl)benzamide] results in increased expression of DOCK9 mRNA (PMID 27188386)
- [NOG protein co-treated with Panobinostat co-treated with dorsomorphin co-treated with 4-(5-benzo(1,3)dioxol-5-yl-4-pyridin-2-yl-1H-imidazol-2-yl)benzamide] results in increased expression of DOK5 mRNA (PMID 27188386)
- [NOG protein co-treated with Panobinostat co-treated with dorsomorphin co-treated with 4-(5-benzo(1,3)dioxol-5-yl-4-pyridin-2-yl-1H-imidazol-2-yl)benzamide] results in increased expression of DPPA5 mRNA (PMID 27188386)
- [NOG protein co-treated with Panobinostat co-treated with dorsomorphin co-treated with 4-(5-benzo(1,3)dioxol-5-yl-4-pyridin-2-yl-1H-imidazol-2-yl)benzamide] results in decreased expression of DPY19L2P2 mRNA (PMID 27188386)
- [NOG protein co-treated with Panobinostat co-treated with dorsomorphin co-treated with 4-(5-benzo(1,3)dioxol-5-yl-4-pyridin-2-yl-1H-imidazol-2-yl)benzamide] results in increased expression of DRC11 mRNA (PMID 27188386)
- [NOG protein co-treated with Panobinostat co-treated with dorsomorphin co-treated with 4-(5-benzo(1,3)dioxol-5-yl-4-pyridin-2-yl-1H-imidazol-2-yl)benzamide] results in increased expression of DSC2 mRNA (PMID 27188386)
- [NOG protein co-treated with Panobinostat co-treated with dorsomorphin co-treated with 4-(5-benzo(1,3)dioxol-5-yl-4-pyridin-2-yl-1H-imidazol-2-yl)benzamide] results in decreased expression of DST mRNA (PMID 27188386)
- [NOG protein co-treated with Panobinostat co-treated with dorsomorphin co-treated with 4-(5-benzo(1,3)dioxol-5-yl-4-pyridin-2-yl-1H-imidazol-2-yl)benzamide] results in increased expression of DUSP10 mRNA (PMID 27188386)
- [Cisplatin co-treated with Panobinostat] affects the expression of DUSP23 mRNA (PMID 21791302)
- [NOG protein co-treated with Panobinostat co-treated with dorsomorphin co-treated with 4-(5-benzo(1,3)dioxol-5-yl-4-pyridin-2-yl-1H-imidazol-2-yl)benzamide] results in decreased expression of DUSP4 mRNA (PMID 27188386)
- [NOG protein co-treated with Panobinostat co-treated with dorsomorphin co-treated with 4-(5-benzo(1,3)dioxol-5-yl-4-pyridin-2-yl-1H-imidazol-2-yl)benzamide] results in increased expression of DUSP5 mRNA (PMID 27188386)
- [NOG protein co-treated with Panobinostat co-treated with dorsomorphin co-treated with 4-(5-benzo(1,3)dioxol-5-yl-4-pyridin-2-yl-1H-imidazol-2-yl)benzamide] results in increased expression of DYNC1I1 mRNA (PMID 27188386)
- [NOG protein co-treated with Panobinostat co-treated with dorsomorphin co-treated with 4-(5-benzo(1,3)dioxol-5-yl-4-pyridin-2-yl-1H-imidazol-2-yl)benzamide] results in decreased expression of E2F2 mRNA (PMID 27188386)
- [NOG protein co-treated with Panobinostat co-treated with dorsomorphin co-treated with 4-(5-benzo(1,3)dioxol-5-yl-4-pyridin-2-yl-1H-imidazol-2-yl)benzamide] results in increased expression of EBF1 mRNA (PMID 27188386)
- [NOG protein co-treated with Panobinostat co-treated with dorsomorphin co-treated with 4-(5-benzo(1,3)dioxol-5-yl-4-pyridin-2-yl-1H-imidazol-2-yl)benzamide] results in increased expression of EBI3 mRNA (PMID 27188386)
- [NOG protein co-treated with Panobinostat co-treated with dorsomorphin co-treated with 4-(5-benzo(1,3)dioxol-5-yl-4-pyridin-2-yl-1H-imidazol-2-yl)benzamide] results in decreased expression of ECPAS mRNA (PMID 27188386)
- [NOG protein co-treated with Panobinostat co-treated with dorsomorphin co-treated with 4-(5-benzo(1,3)dioxol-5-yl-4-pyridin-2-yl-1H-imidazol-2-yl)benzamide] results in increased expression of EDN1 mRNA (PMID 27188386)
- [NOG protein co-treated with Panobinostat co-treated with dorsomorphin co-treated with 4-(5-benzo(1,3)dioxol-5-yl-4-pyridin-2-yl-1H-imidazol-2-yl)benzamide] results in increased expression of EDNRA mRNA (PMID 27188386)
- [NOG protein co-treated with Panobinostat co-treated with dorsomorphin co-treated with 4-(5-benzo(1,3)dioxol-5-yl-4-pyridin-2-yl-1H-imidazol-2-yl)benzamide] results in increased expression of EDNRB mRNA (PMID 27188386)
- [NOG protein co-treated with Panobinostat co-treated with dorsomorphin co-treated with 4-(5-benzo(1,3)dioxol-5-yl-4-pyridin-2-yl-1H-imidazol-2-yl)benzamide] results in increased expression of EFNA1 mRNA (PMID 27188386)
- [NOG protein co-treated with Panobinostat co-treated with dorsomorphin co-treated with 4-(5-benzo(1,3)dioxol-5-yl-4-pyridin-2-yl-1H-imidazol-2-yl)benzamide] results in decreased expression of EFNA5 mRNA (PMID 27188386)
- [NOG protein co-treated with Panobinostat co-treated with dorsomorphin co-treated with 4-(5-benzo(1,3)dioxol-5-yl-4-pyridin-2-yl-1H-imidazol-2-yl)benzamide] results in decreased expression of EGF mRNA (PMID 27188386)
- [NOG protein co-treated with Panobinostat co-treated with dorsomorphin co-treated with 4-(5-benzo(1,3)dioxol-5-yl-4-pyridin-2-yl-1H-imidazol-2-yl)benzamide] results in decreased expression of EIF4E3 mRNA (PMID 27188386)
- [NOG protein co-treated with Panobinostat co-treated with dorsomorphin co-treated with 4-(5-benzo(1,3)dioxol-5-yl-4-pyridin-2-yl-1H-imidazol-2-yl)benzamide] results in increased expression of ELF1 mRNA (PMID 27188386)
- [NOG protein co-treated with Panobinostat co-treated with dorsomorphin co-treated with 4-(5-benzo(1,3)dioxol-5-yl-4-pyridin-2-yl-1H-imidazol-2-yl)benzamide] results in increased expression of ELF3 mRNA (PMID 27188386)
- [NOG protein co-treated with Panobinostat co-treated with dorsomorphin co-treated with 4-(5-benzo(1,3)dioxol-5-yl-4-pyridin-2-yl-1H-imidazol-2-yl)benzamide] results in increased expression of ELF5 mRNA (PMID 27188386)
- [NOG protein co-treated with Panobinostat co-treated with dorsomorphin co-treated with 4-(5-benzo(1,3)dioxol-5-yl-4-pyridin-2-yl-1H-imidazol-2-yl)benzamide] results in increased expression of ELK3 mRNA (PMID 27188386)
- [NOG protein co-treated with Panobinostat co-treated with dorsomorphin co-treated with 4-(5-benzo(1,3)dioxol-5-yl-4-pyridin-2-yl-1H-imidazol-2-yl)benzamide] results in increased expression of ELMOD1 mRNA (PMID 27188386)
- [NOG protein co-treated with Panobinostat co-treated with dorsomorphin co-treated with 4-(5-benzo(1,3)dioxol-5-yl-4-pyridin-2-yl-1H-imidazol-2-yl)benzamide] results in decreased expression of ELOVL2 mRNA (PMID 27188386)
- [NOG protein co-treated with Panobinostat co-treated with dorsomorphin co-treated with 4-(5-benzo(1,3)dioxol-5-yl-4-pyridin-2-yl-1H-imidazol-2-yl)benzamide] results in decreased expression of ELP4 mRNA (PMID 27188386)
- [NOG protein co-treated with Panobinostat co-treated with dorsomorphin co-treated with 4-(5-benzo(1,3)dioxol-5-yl-4-pyridin-2-yl-1H-imidazol-2-yl)benzamide] results in decreased expression of EMILIN3 mRNA (PMID 27188386)
- [NOG protein co-treated with Panobinostat co-treated with dorsomorphin co-treated with 4-(5-benzo(1,3)dioxol-5-yl-4-pyridin-2-yl-1H-imidazol-2-yl)benzamide] results in increased expression of EMP1 mRNA (PMID 27188386)
- [NOG protein co-treated with Panobinostat co-treated with dorsomorphin co-treated with 4-(5-benzo(1,3)dioxol-5-yl-4-pyridin-2-yl-1H-imidazol-2-yl)benzamide] results in increased expression of ENOX1 mRNA (PMID 27188386)
- [NOG protein co-treated with Panobinostat co-treated with dorsomorphin co-treated with 4-(5-benzo(1,3)dioxol-5-yl-4-pyridin-2-yl-1H-imidazol-2-yl)benzamide] results in increased expression of ENPP2 mRNA (PMID 27188386)
- [NOG protein co-treated with Panobinostat co-treated with dorsomorphin co-treated with 4-(5-benzo(1,3)dioxol-5-yl-4-pyridin-2-yl-1H-imidazol-2-yl)benzamide] results in increased expression of EOGT mRNA (PMID 27188386)
- [NOG protein co-treated with Panobinostat co-treated with dorsomorphin co-treated with 4-(5-benzo(1,3)dioxol-5-yl-4-pyridin-2-yl-1H-imidazol-2-yl)benzamide] results in increased expression of EPAS1 mRNA (PMID 27188386)
- [NOG protein co-treated with Panobinostat co-treated with dorsomorphin co-treated with 4-(5-benzo(1,3)dioxol-5-yl-4-pyridin-2-yl-1H-imidazol-2-yl)benzamide] results in increased expression of EPB41L3 mRNA (PMID 27188386)
- [NOG protein co-treated with Panobinostat co-treated with dorsomorphin co-treated with 4-(5-benzo(1,3)dioxol-5-yl-4-pyridin-2-yl-1H-imidazol-2-yl)benzamide] results in increased expression of EPB41L5 mRNA (PMID 27188386)
- [NOG protein co-treated with Panobinostat co-treated with dorsomorphin co-treated with 4-(5-benzo(1,3)dioxol-5-yl-4-pyridin-2-yl-1H-imidazol-2-yl)benzamide] results in increased expression of EPCAM mRNA (PMID 27188386)
- [NOG protein co-treated with Panobinostat co-treated with dorsomorphin co-treated with 4-(5-benzo(1,3)dioxol-5-yl-4-pyridin-2-yl-1H-imidazol-2-yl)benzamide] results in increased expression of EPHA1 mRNA (PMID 27188386)
- [NOG protein co-treated with Panobinostat co-treated with dorsomorphin co-treated with 4-(5-benzo(1,3)dioxol-5-yl-4-pyridin-2-yl-1H-imidazol-2-yl)benzamide] results in increased expression of EPHA3 mRNA (PMID 27188386)
- [NOG protein co-treated with Panobinostat co-treated with dorsomorphin co-treated with 4-(5-benzo(1,3)dioxol-5-yl-4-pyridin-2-yl-1H-imidazol-2-yl)benzamide] results in decreased expression of EPHA4 mRNA (PMID 27188386)
- [NOG protein co-treated with Panobinostat co-treated with dorsomorphin co-treated with 4-(5-benzo(1,3)dioxol-5-yl-4-pyridin-2-yl-1H-imidazol-2-yl)benzamide] results in increased expression of EPHA7 mRNA (PMID 27188386)
- [NOG protein co-treated with Panobinostat co-treated with dorsomorphin co-treated with 4-(5-benzo(1,3)dioxol-5-yl-4-pyridin-2-yl-1H-imidazol-2-yl)benzamide] results in decreased expression of EPHB2 mRNA (PMID 27188386)
- [NOG protein co-treated with Panobinostat co-treated with dorsomorphin co-treated with 4-(5-benzo(1,3)dioxol-5-yl-4-pyridin-2-yl-1H-imidazol-2-yl)benzamide] results in increased expression of EPN3 mRNA (PMID 27188386)
- [NOG protein co-treated with Panobinostat co-treated with dorsomorphin co-treated with 4-(5-benzo(1,3)dioxol-5-yl-4-pyridin-2-yl-1H-imidazol-2-yl)benzamide] results in increased expression of EPS8L2 mRNA (PMID 27188386)
- [NOG protein co-treated with Panobinostat co-treated with dorsomorphin co-treated with 4-(5-benzo(1,3)dioxol-5-yl-4-pyridin-2-yl-1H-imidazol-2-yl)benzamide] results in increased expression of EPSTI1 mRNA (PMID 27188386)
- [NOG protein co-treated with Panobinostat co-treated with dorsomorphin co-treated with 4-(5-benzo(1,3)dioxol-5-yl-4-pyridin-2-yl-1H-imidazol-2-yl)benzamide] results in decreased expression of ERAP1 mRNA (PMID 27188386)
- [NOG protein co-treated with Panobinostat co-treated with dorsomorphin co-treated with 4-(5-benzo(1,3)dioxol-5-yl-4-pyridin-2-yl-1H-imidazol-2-yl)benzamide] results in increased expression of ERBB3 mRNA (PMID 27188386)
- [NOG protein co-treated with Panobinostat co-treated with dorsomorphin co-treated with 4-(5-benzo(1,3)dioxol-5-yl-4-pyridin-2-yl-1H-imidazol-2-yl)benzamide] results in decreased expression of ERLEC1P1 mRNA (PMID 27188386)
- [NOG protein co-treated with Panobinostat co-treated with dorsomorphin co-treated with 4-(5-benzo(1,3)dioxol-5-yl-4-pyridin-2-yl-1H-imidazol-2-yl)benzamide] results in increased expression of ERP27 mRNA (PMID 27188386)
- [NOG protein co-treated with Panobinostat co-treated with dorsomorphin co-treated with 4-(5-benzo(1,3)dioxol-5-yl-4-pyridin-2-yl-1H-imidazol-2-yl)benzamide] results in increased expression of ERVH48-1 mRNA (PMID 27188386)
- [NOG protein co-treated with Panobinostat co-treated with dorsomorphin co-treated with 4-(5-benzo(1,3)dioxol-5-yl-4-pyridin-2-yl-1H-imidazol-2-yl)benzamide] results in increased expression of ERVMER61-1 mRNA (PMID 27188386)
- [NOG protein co-treated with Panobinostat co-treated with dorsomorphin co-treated with 4-(5-benzo(1,3)dioxol-5-yl-4-pyridin-2-yl-1H-imidazol-2-yl)benzamide] results in increased expression of ESRG mRNA (PMID 27188386)
- [NOG protein co-treated with Panobinostat co-treated with dorsomorphin co-treated with 4-(5-benzo(1,3)dioxol-5-yl-4-pyridin-2-yl-1H-imidazol-2-yl)benzamide] results in increased expression of ESRP1 mRNA (PMID 27188386)
- [NOG protein co-treated with Panobinostat co-treated with dorsomorphin co-treated with 4-(5-benzo(1,3)dioxol-5-yl-4-pyridin-2-yl-1H-imidazol-2-yl)benzamide] results in increased expression of ESRP2 mRNA (PMID 27188386)
- [NOG protein co-treated with Panobinostat co-treated with dorsomorphin co-treated with 4-(5-benzo(1,3)dioxol-5-yl-4-pyridin-2-yl-1H-imidazol-2-yl)benzamide] results in increased expression of ETNK1 mRNA (PMID 27188386)
- [NOG protein co-treated with Panobinostat co-treated with dorsomorphin co-treated with 4-(5-benzo(1,3)dioxol-5-yl-4-pyridin-2-yl-1H-imidazol-2-yl)benzamide] results in increased expression of ETS1 mRNA (PMID 27188386)
- [NOG protein co-treated with Panobinostat co-treated with dorsomorphin co-treated with 4-(5-benzo(1,3)dioxol-5-yl-4-pyridin-2-yl-1H-imidazol-2-yl)benzamide] results in decreased expression of ETV1 mRNA (PMID 27188386)
- [NOG protein co-treated with Panobinostat co-treated with dorsomorphin co-treated with 4-(5-benzo(1,3)dioxol-5-yl-4-pyridin-2-yl-1H-imidazol-2-yl)benzamide] results in decreased expression of EXT1 mRNA (PMID 27188386)
- [NOG protein co-treated with Panobinostat co-treated with dorsomorphin co-treated with 4-(5-benzo(1,3)dioxol-5-yl-4-pyridin-2-yl-1H-imidazol-2-yl)benzamide] results in increased expression of EZR mRNA (PMID 27188386)
- [NOG protein co-treated with Panobinostat co-treated with dorsomorphin co-treated with 4-(5-benzo(1,3)dioxol-5-yl-4-pyridin-2-yl-1H-imidazol-2-yl)benzamide] results in increased expression of F2RL1 mRNA (PMID 27188386)
- [NOG protein co-treated with Panobinostat co-treated with dorsomorphin co-treated with 4-(5-benzo(1,3)dioxol-5-yl-4-pyridin-2-yl-1H-imidazol-2-yl)benzamide] results in decreased expression of F2RL2 mRNA (PMID 27188386)
- [NOG protein co-treated with Panobinostat co-treated with dorsomorphin co-treated with 4-(5-benzo(1,3)dioxol-5-yl-4-pyridin-2-yl-1H-imidazol-2-yl)benzamide] results in increased expression of FABP3 mRNA (PMID 27188386)
- [NOG protein co-treated with Panobinostat co-treated with dorsomorphin co-treated with 4-(5-benzo(1,3)dioxol-5-yl-4-pyridin-2-yl-1H-imidazol-2-yl)benzamide] results in increased expression of FAM110B mRNA (PMID 27188386)
- [NOG protein co-treated with Panobinostat co-treated with dorsomorphin co-treated with 4-(5-benzo(1,3)dioxol-5-yl-4-pyridin-2-yl-1H-imidazol-2-yl)benzamide] results in decreased expression of FAM124A mRNA (PMID 27188386)
- [NOG protein co-treated with Panobinostat co-treated with dorsomorphin co-treated with 4-(5-benzo(1,3)dioxol-5-yl-4-pyridin-2-yl-1H-imidazol-2-yl)benzamide] results in increased expression of FAM13C mRNA (PMID 27188386)
- [NOG protein co-treated with Panobinostat co-treated with dorsomorphin co-treated with 4-(5-benzo(1,3)dioxol-5-yl-4-pyridin-2-yl-1H-imidazol-2-yl)benzamide] results in decreased expression of FAM149A mRNA (PMID 27188386)
- [NOG protein co-treated with Panobinostat co-treated with dorsomorphin co-treated with 4-(5-benzo(1,3)dioxol-5-yl-4-pyridin-2-yl-1H-imidazol-2-yl)benzamide] results in increased expression of FAM162B mRNA (PMID 27188386)
- (+)-JQ1 compound promotes the reaction [Panobinostat affects the expression of FAM163A mRNA] (PMID 26733615)
- Panobinostat promotes the reaction [(+)-JQ1 compound affects the expression of FAM163A mRNA] (PMID 26733615)
- [NOG protein co-treated with Panobinostat co-treated with dorsomorphin co-treated with 4-(5-benzo(1,3)dioxol-5-yl-4-pyridin-2-yl-1H-imidazol-2-yl)benzamide] results in decreased expression of FAM168A mRNA (PMID 27188386)
- [NOG protein co-treated with Panobinostat co-treated with dorsomorphin co-treated with 4-(5-benzo(1,3)dioxol-5-yl-4-pyridin-2-yl-1H-imidazol-2-yl)benzamide] results in decreased expression of FAM200B mRNA (PMID 27188386)
- [NOG protein co-treated with Panobinostat co-treated with dorsomorphin co-treated with 4-(5-benzo(1,3)dioxol-5-yl-4-pyridin-2-yl-1H-imidazol-2-yl)benzamide] results in decreased expression of FAM226B mRNA (PMID 27188386)
- [NOG protein co-treated with Panobinostat co-treated with dorsomorphin co-treated with 4-(5-benzo(1,3)dioxol-5-yl-4-pyridin-2-yl-1H-imidazol-2-yl)benzamide] results in increased expression of FAM241A mRNA (PMID 27188386)
- [NOG protein co-treated with Panobinostat co-treated with dorsomorphin co-treated with 4-(5-benzo(1,3)dioxol-5-yl-4-pyridin-2-yl-1H-imidazol-2-yl)benzamide] results in increased expression of FAM43A mRNA (PMID 27188386)
- [NOG protein co-treated with Panobinostat co-treated with dorsomorphin co-treated with 4-(5-benzo(1,3)dioxol-5-yl-4-pyridin-2-yl-1H-imidazol-2-yl)benzamide] results in increased expression of FAM89A mRNA (PMID 27188386)
- [NOG protein co-treated with Panobinostat co-treated with dorsomorphin co-treated with 4-(5-benzo(1,3)dioxol-5-yl-4-pyridin-2-yl-1H-imidazol-2-yl)benzamide] results in decreased expression of FANK1 mRNA (PMID 27188386)
- [NOG protein co-treated with Panobinostat co-treated with dorsomorphin co-treated with 4-(5-benzo(1,3)dioxol-5-yl-4-pyridin-2-yl-1H-imidazol-2-yl)benzamide] results in decreased expression of FAT3 mRNA (PMID 27188386)
- (+)-JQ1 compound promotes the reaction [Panobinostat affects the expression of FAXC mRNA] (PMID 26733615)
- Panobinostat promotes the reaction [(+)-JQ1 compound affects the expression of FAXC mRNA] (PMID 26733615)
- [NOG protein co-treated with Panobinostat co-treated with dorsomorphin co-treated with 4-(5-benzo(1,3)dioxol-5-yl-4-pyridin-2-yl-1H-imidazol-2-yl)benzamide] results in decreased expression of FBLN7 mRNA (PMID 27188386)
- [NOG protein co-treated with Panobinostat co-treated with dorsomorphin co-treated with 4-(5-benzo(1,3)dioxol-5-yl-4-pyridin-2-yl-1H-imidazol-2-yl)benzamide] results in decreased expression of FBN1 mRNA (PMID 27188386)
- [NOG protein co-treated with Panobinostat co-treated with dorsomorphin co-treated with 4-(5-benzo(1,3)dioxol-5-yl-4-pyridin-2-yl-1H-imidazol-2-yl)benzamide] results in increased expression of FBXL13 mRNA (PMID 27188386)
- [NOG protein co-treated with Panobinostat co-treated with dorsomorphin co-treated with 4-(5-benzo(1,3)dioxol-5-yl-4-pyridin-2-yl-1H-imidazol-2-yl)benzamide] results in increased expression of FBXO2 mRNA (PMID 27188386)
- (+)-JQ1 compound promotes the reaction [Panobinostat affects the expression of FBXO8 mRNA] (PMID 26733615)
- Panobinostat promotes the reaction [(+)-JQ1 compound affects the expression of FBXO8 mRNA] (PMID 26733615)
- [NOG protein co-treated with Panobinostat co-treated with dorsomorphin co-treated with 4-(5-benzo(1,3)dioxol-5-yl-4-pyridin-2-yl-1H-imidazol-2-yl)benzamide] results in decreased expression of FBXO9 mRNA (PMID 27188386)
- [NOG protein co-treated with Panobinostat co-treated with dorsomorphin co-treated with 4-(5-benzo(1,3)dioxol-5-yl-4-pyridin-2-yl-1H-imidazol-2-yl)benzamide] results in increased expression of FERMT1 mRNA (PMID 27188386)
- [NOG protein co-treated with Panobinostat co-treated with dorsomorphin co-treated with 4-(5-benzo(1,3)dioxol-5-yl-4-pyridin-2-yl-1H-imidazol-2-yl)benzamide] results in decreased expression of FEZ1 mRNA (PMID 27188386)
- [NOG protein co-treated with Panobinostat co-treated with dorsomorphin co-treated with 4-(5-benzo(1,3)dioxol-5-yl-4-pyridin-2-yl-1H-imidazol-2-yl)benzamide] results in decreased expression of FEZF2 mRNA (PMID 27188386)
